Network: Shigella IpaB to NLRC4 Inflammasome signaling pathway
KEGG network element N00949, Homo sapiens
Type: Pathogen

Definition:
IpaB -> K+ -> (NLRC4+PYCARD) -> CASP1 -> IL1B

Steps:
1) IpaB (sipB) leads to K+ (Potassium cation).
2) K+ activates (NLRC4+PYCARD).
3) (NLRC4+PYCARD) activates CASP1.
4) CASP1 activates IL1B.

Perturbants:
  K13285 (IpaB)  sipB; invasin B

Metabolites:
  Potassium cation (C00238)

Genes:
  NLRC4; NLR family CARD domain containing 4 (GeneID 58484)
  PYCARD; PYD and CARD domain containing (GeneID 29108)
  CASP1; caspase 1 (GeneID 834)
  IL1B; interleukin 1 beta (GeneID 3553)

Network maps:
  NLR signaling (nt06521)
  Shigella (nt06182)

Pathways:
  Shigellosis (hsa05131)

Diseases:
  Shigellosis (H00299)

References:
  Senerovic L et al. Spontaneous formation of IpaB ion channels in host cell membranes reveals how Shigella induces pyroptosis in macrophages. Cell Death Dis 3:e384 (2012) doi:10.1038/cddis.2012.124
  Ashida H et al. Shigella manipulates host immune responses by delivering effector proteins with specific roles. Front Immunol 6:219 (2015) doi:10.3389/fimmu.2015.00219
